SynGO synapse annotation of Ctnnb1
Organism: Mus musculus
Type: Gene Ontology causal activity model
Rationale: To detect beta-catenin, the authors used mouse mAb 5H10 or rabbit polyclonal antibodies (Shibamoto et al., 1995). beta-catenin selective monoclonal antibody is used in immunoperoxidase and immunogold labelling of cerebellum and cortex. The authors highlighted recruitment to symmetrical pre- and post synaptic adherence apposition that tend to border release site. They also show early developmental recruitment of this symmetrical adhesive structures prior to synaptic vesicle clustering.. Experimental description: Materials and methods. "For adult mice those older than 1 mo were used.........The days when the animals were born was regarded as postnatal day 0. The study also used chicken tissue but figures for the annotation involved mouse tissue.
Gene products: Ctnnb1

Annotated activities:
1. activity of Ctnnb1 [electron microscopy, immunodetection assay: PMID 8909549]
   occurs in: postsynaptic membrane (part of cerebellum) [PMID 8909549]
2. activity of Ctnnb1 [electron microscopy, immunodetection assay: PMID 8909549]
   occurs in: postsynaptic membrane (part of cerebral cortex) [PMID 8909549]